Pathway figure: Targeting DNA Repair Response Promotes Immunotherapy in Ovarian Cancer: Rationale and Clinical Application
Paper: Targeting DNA Repair Response Promotes Immunotherapy in Ovarian Cancer: Rationale and Clinical Application. Hongyu Xie, et al. Front Immunol. 2021;12:661115. PMC8546337, F1
Candidate Homo sapiens genes, from OCR of the figure and alias matching: GSK3B, CXCL10, CGAS, TBK1
Candidate Mus musculus genes, from OCR of the figure and alias matching: Gsk3b, Cxcl10, Ifna, Cgas, Tbk1

Caption: The mechanisms by which poly(ADP ribose) polymerase (PARP) inhibitors promote immune response against tumor cells. The PARP inhibitor inactivates GSK3β, which can lead to increased PD-L1 expression in tumor cells. The release of dsDNA and the activation of the cGAS–STING pathway results in the increased expression of type I IFN via the TBK1-IRF3 and TBK1-NF-κB pathways. Type I IFN activates immune effector cells by promoting the presentation of tumor dendritic cell antigen/neoantigen, and the major histocompatibility complex of a dendritic cell binds to T cell receptors and activates T cells. The activated T cells infiltrate the tumors and recognize tumor antigens that presented on the tumor cell surface. PD-L1 expression, as an immune escape signal, can be targeted with immune checkpoint inhibitor therapy (red dotted line).
